Organism: Shigella flexneri

Regulator: Arginine repressor, gene argR (SF3277), UniProt P0A6D2
  Location: Cytoplasm
  Function: Regulates arginine biosynthesis genes.

Sub-pathway: L-ornithine from N(2)-acetyl-L-ornithine (linear)
Step 1 of 1: Acetylornithine deacetylase, gene argE (SF4034), UniProt P59600, EC 3.5.1.16
  N(2)-acetyl-L-ornithine + H2O = L-ornithine + acetate [RHEA:15941]
  Cofactors: Zn(2+), Co(2+), glutathione
  Location: Cytoplasm
  Evidence for the pathway: by sequence model

Sub-pathway: N(2)-acetyl-L-ornithine from L-glutamate
Step 1 of 4: Amino-acid acetyltransferase, gene argA (SF2829), UniProt P59293, EC 2.3.1.1
  L-glutamate + acetyl-CoA = N-acetyl-L-glutamate + CoA + H(+) [RHEA:24292]
  Regulation: Feedback inhibition by L-arginine.
  Location: Cytoplasm
Step 2 of 4: Acetylglutamate kinase, gene argB (SF4036), UniProt P59302, EC 2.7.2.8
  N-acetyl-L-glutamate + ATP = N-acetyl-L-glutamyl 5-phosphate + ADP [RHEA:14629]
  Location: Cytoplasm
  Evidence for the pathway: by sequence model
Step 3 of 4: N-acetyl-gamma-glutamyl-phosphate reductase, gene argC (SF4035), UniProt P59310, EC 1.2.1.38
  N-acetyl-L-glutamate 5-semialdehyde + phosphate + NADP(+) = N-acetyl-L-glutamyl 5-phosphate + NADPH + H(+) [RHEA:21588]
  Location: Cytoplasm
  Function: Catalyzes the NADPH-dependent reduction of N-acetyl-5-glutamyl phosphate to yield N-acetyl-L-glutamate 5-semialdehyde.
  Evidence for the pathway: by sequence model
Step 4 of 4: Acetylornithine/succinyldiaminopimelate aminotransferase, gene argD (SF3378), UniProt P59321, EC 2.6.1.11, 2.6.1.17
  N(2)-acetyl-L-ornithine + 2-oxoglutarate = N-acetyl-L-glutamate 5-semialdehyde + L-glutamate [RHEA:18049]
  N-succinyl-(2S,6S)-2,6-diaminopimelate + 2-oxoglutarate = (S)-2-succinylamino-6-oxoheptanedioate + L-glutamate [RHEA:11960]
  Cofactors: pyridoxal 5'-phosphate
  Location: Cytoplasm
  Evidence for the pathway: by sequence model

Sub-pathway: carbamoyl phosphate from bicarbonate
Step 1 of 1: Carbamoyl phosphate synthase large chain, gene carB (SF0030), UniProt P63738, EC 6.3.4.16, 6.3.5.5
  hydrogencarbonate + L-glutamine + 2 ATP + H2O = carbamoyl phosphate + L-glutamate + 2 ADP + phosphate + 2 H(+) [RHEA:18633]
  hydrogencarbonate + NH4(+) + 2 ATP = carbamoyl phosphate + 2 ADP + phosphate + 2 H(+) [RHEA:18029]
  Cofactors: Mg(2+), Mn(2+)
  Evidence for the pathway: by sequence model

Sub-pathway: L-arginine from L-ornithine and carbamoyl phosphate
Step 1 of 3: Ornithine carbamoyltransferase, gene argI (SF4235), UniProt Q83IM2, EC 2.1.3.3
  carbamoyl phosphate + L-ornithine = L-citrulline + phosphate + H(+) [RHEA:19513]
  Location: Cytoplasm
Step 2 of 3: Argininosuccinate synthase, gene argG (SF3213), UniProt P59609, EC 6.3.4.5
  L-citrulline + L-aspartate + ATP = 2-(N(omega)-L-arginino)succinate + AMP + diphosphate + H(+) [RHEA:10932]
  Location: Cytoplasm
Step 3 of 3: Argininosuccinate lyase, gene argH (SF4037), UniProt P59619, EC 4.3.2.1
  2-(N(omega)-L-arginino)succinate = fumarate + L-arginine [RHEA:24020]
  Location: Cytoplasm
  Evidence for the pathway: by sequence model

Pathway: L-arginine biosynthesis (amino-acid biosynthesis) in Shigella flexneri.
